Relations of Homo sapiens FBN1 in Comparative Toxicogenomics Database, through Pathway Commons
This database curates links between chemicals and genes. Its gene-to-gene pairs are inferred by rule, often only because both genes are linked to the same chemical, so the cited papers may not show a direct effect.

FBN1 has its expression controlled by FGF2 [PMID 37664457]; NOG [PMID 27188386]; TGFB1.
FBN1 has its state changed by AQP7 [PMID 11972053, 32406909]; AQP9 [PMID 11972053, 19341753, 32406909]; AS3MT [PMID 28537708, 32406909]; CTSL [PMID 23968587, 32406909]; GSTO1 [PMID 16930657, 32406909]; PNP [PMID 12928150, 19248796, 32406909]; SLCO1B1 [PMID 16479312, 32406909].
FBN1 is affected by (-)-epigallocatechin 3-gallate [PMID 20706672, 22079256]; 2,2',4,4'-Tetrabromodiphenyl ether [PMID 31675489]; 2,3,7,8-tetrachlorodibenzodioxine [PMID 15034205, 17942748, 21570461, 21998131, 26377647, 34747641 and 1 more]; 2,4,6-tribromophenol [PMID 31675489]; 2,4-dibromophenyl 2,4,6-tribromophenyl ether [PMID 31675489]; 3,3',5,5'-tetrabromobisphenol A [PMID 31675489]; 4,4'-sulfonyldiphenol [PMID 31601247]; Bisphenol B [PMID 34186270]; CGP 52608 [PMID 28238834]; Copper [PMID 20971185, 22692975]; N(alpha)-methyl-L-tryptophan [PMID 31054353]; Pomiferin [PMID 20706672]; Rosavin [PMID 20706672]; acrylamide [PMID 28959563, 32763439]; all-trans-retinoic acid [PMID 21934132, 33167477]; aristolochic acid A [PMID 33212167]; arsenite(3-) [PMID 32406909]; belinostat [PMID 27188386]; benzo[a]pyrene [PMID 15034205, 20713471, 21632981, 22228805, 22300585, 27901495]; benzo[e]pyrene [PMID 30157460]; bisphenol A [PMID 31601247]; bisphenol F [PMID 34186270]; cadmium atom [PMID 29741670]; carmustine [PMID 15980968]; chlorogenic acid [PMID 20706672].
FBN1 is affected by chromium(6+) [PMID 30690063]; cyclosporin A [PMID 20106945, 33631201, 34681664]; dorsomorphin [PMID 27188386]; doxorubicin [PMID 29803840]; entinostat [PMID 26272509, 27188386]; fulvestrant [PMID 31601247]; geldanamycin [PMID 26705709]; genistein [PMID 20706672]; lead(0) [PMID 19921347]; leflunomide [PMID 28988120]; methapyrilene [PMID 30157460]; methylmercury chloride [PMID 28001369]; nickel atom [PMID 25583101]; nickel sulfate [PMID 22714537]; ozone [PMID 23033980]; paclitaxel [PMID 19682730]; panobinostat [PMID 26272509, 27188386]; phenylmercury acetate [PMID 27188386]; polychlorobiphenyl [PMID 21334430]; potassium chromate [PMID 22079256, 22714537]; puerarin [PMID 20706672]; retinoid [PMID 16055107]; sodium arsenite [PMID 18812580, 28589171, 34032870]; sunitinib [PMID 31533062]; thimerosal [PMID 27188386].
FBN1 is affected by triadimefon [PMID 26705709]; trichostatin A [PMID 24935251, 26272509, 27188386]; triclosan [PMID 34681664]; troglitazone [PMID 19140230, 28973697]; valproic acid [PMID 23179753, 24383497, 24935251, 25979313, 26272509, 27188386 and 2 more]; vorinostat [PMID 26272509, 27188386]; zoledronic acid [PMID 20977926, 24714768].
FBN1 is in a complex with G3BP1; RORA.